Pathway figure: Paracellular and transcellular transport in the intestinal epithelium
Paper: Intestinal Barrier Function in Chronic Kidney Disease. Björn Meijers, et al. Toxins (Basel). 2018 Jul;10(7):298. PMC6071212, Figure 1
Text mining of the figure suggests these Mus musculus genes: H20, Cldn1, Cldn2

Caption: Paracellular and transcellular transport in the intestinal epithelium. The enterocytes form a polarized single cell layer. The apical side, characterized with villi, is in contact with the intestinal lumen. The epithelial cells are tied together by the tight junction complexes. Several transporter pathways facilitate transport from the apical to the basolateral side. Transcellular transport is mediated by active transporters or by endocytosis–transcytosis–exocytosis. Paracellular transport is via either the pore pathway or the leak pathway.
